Pathway: isopentenyl diphosphate biosynthesis via DXP pathway
Organism: Acinetobacter baumannii (strain AYE)

Class: Isoprenoid biosynthesis

Sub-pathway: isopentenyl diphosphate from 1-deoxy-D-xylulose 5-phosphate
Step 1 of 6: 1-deoxy-D-xylulose 5-phosphate reductoisomerase, gene dxr (ABAYE1581), UniProt B0V6F3, EC 1.1.1.267
  1-deoxy-D-xylulose 5-phosphate + NADPH + H(+) => 2-C-methyl-D-erythritol 4-phosphate + NADP(+) [RHEA:13717]
  Cofactors: Mg(2+), Mn(2+)
  Function: Catalyzes the NADPH-dependent rearrangement and reduction of 1-deoxy-D-xylulose-5-phosphate (DXP) to 2-C-methyl-D-erythritol 4-phosphate (MEP).
  Evidence for the pathway: by sequence model
Step 2 of 6: 2-C-methyl-D-erythritol 4-phosphate cytidylyltransferase, gene ispD (ABAYE1672), UniProt B0V5E6, EC 2.7.7.60
  2-C-methyl-D-erythritol 4-phosphate + CTP + H(+) = 4-CDP-2-C-methyl-D-erythritol + diphosphate [RHEA:13429]
  Function: Catalyzes the formation of 4-diphosphocytidyl-2-C-methyl-D-erythritol from CTP and 2-C-methyl-D-erythritol 4-phosphate (MEP).
  Evidence for the pathway: by sequence model
Step 4 of 6: 2-C-methyl-D-erythritol 2,4-cyclodiphosphate synthase, gene ispF (ABAYE1569), UniProt B0V6G3, EC 4.6.1.12
  4-CDP-2-C-methyl-D-erythritol 2-phosphate = 2-C-methyl-D-erythritol 2,4-cyclic diphosphate + CMP [RHEA:23864]
  Cofactors: a divalent metal cation
  Function: Involved in the biosynthesis of isopentenyl diphosphate (IPP) and dimethylallyl diphosphate (DMAPP), two major building blocks of isoprenoid compounds. Catalyzes the conversion of 4-diphosphocytidyl-2-C-methyl-D-erythritol 2-phosphate (CDP-ME2P) to 2-C-methyl-D-erythritol 2,4-cyclodiphosphate (ME-CPP) with a corresponding release of cytidine 5-monophosphate (CMP).
  Evidence for the pathway: by sequence model
Step 5 of 6: 4-hydroxy-3-methylbut-2-en-1-yl diphosphate synthase (flavodoxin), gene ispG (ABAYE3263), UniProt B0V5G7, EC 1.17.7.3
  (2E)-4-hydroxy-3-methylbut-2-enyl diphosphate + oxidized [flavodoxin] + H2O + 2 H(+) = 2-C-methyl-D-erythritol 2,4-cyclic diphosphate + reduced [flavodoxin] [RHEA:43604]
  Cofactors: [4Fe-4S] cluster
  Function: Converts 2C-methyl-D-erythritol 2,4-cyclodiphosphate (ME-2,4cPP) into 1-hydroxy-2-methyl-2-(E)-butenyl 4-diphosphate.
  Evidence for the pathway: by sequence model
Step 6 of 6: 4-hydroxy-3-methylbut-2-enyl diphosphate reductase, gene ispH (ABAYE0313), UniProt B0V8K4, EC 1.17.7.4
  isopentenyl diphosphate + 2 oxidized [2Fe-2S]-[ferredoxin] + H2O = (2E)-4-hydroxy-3-methylbut-2-enyl diphosphate + 2 reduced [2Fe-2S]-[ferredoxin] + 2 H(+) [RHEA:24488]
  dimethylallyl diphosphate + 2 oxidized [2Fe-2S]-[ferredoxin] + H2O = (2E)-4-hydroxy-3-methylbut-2-enyl diphosphate + 2 reduced [2Fe-2S]-[ferredoxin] + 2 H(+) [RHEA:24825]
  Cofactors: [4Fe-4S] cluster
  Evidence for the pathway: by sequence model
